Comparative Proteomic Analysis of Sweet Orange Petiole Provides Insights Into the Development of Huanglongbing Symptoms
Comparative Proteomic Analysis of Sweet Orange Petiole Provides Insights Into the Development of Huanglongbing Symptoms. Bo Li, et al. Front Plant Sci. 2021;12:656997. PMC8092123, F4

Overview of metabolic pathways that are regulated by Ca. L. asiaticus infection in leaf petioles. (A) Asymptomatic stage (CI1 vs. MI1) and (B) symptomatic stage (CI2 vs. MI2). Red squares, significantly upregulated proteins; green squares, significantly upregulated proteins. Each colored square represents a single annotated gene in a particular pathway.
